D-glyceric acid (Saccharomyces cerevisiae): relations recorded in KEGG
These relations were computed from reaction records, so a cited paper may support only one of the underlying steps.

D-glyceric acid is produced from D-glyceraldehyde [PMID 23444097].
D-glyceric acid is used to produce D-glyceraldehyde.